Thymidine kinase, cytosolic (gene TK1, UniProt P04183, HMDBP03814, locus 17q23.2-q25.3)

Organism: Homo sapiens
Type: enzyme
EC: 2.7.1.21
Location: Cytoplasm
General function: Nucleotide transport and metabolism
Domains: TK (PF00265)

Reactions:
reaction R01567 (experimental data)
reaction R02099 (experimental data)
reaction R08233 (experimental data)

Associated metabolites:
Trifluridine (PMID 15571283, 20372850, 14719131, 14719072); Adenosine triphosphate; Thymidine; ADP; 5-Thymidylic acid; Deoxyuridine; dUMP; Floxuridine; 5-Fluorodeoxyuridine monophosphate

Pathways:
Beta Ureidopropionase Deficiency (SMP00172); Dihydropyrimidinase Deficiency (SMP00178); Drug metabolism - other enzymes (map00983); MNGIE (Mitochondrial Neurogastrointestinal Encephalopathy) (SMP00202); Pyrimidine metabolism (map00240); Pyrimidine metabolism (map00240); UMP Synthase Deficiency (Orotic Aciduria) (SMP00219)

Gene Ontology:
Biological process: pyrimidine nucleoside salvage; DNA replication; protein homotetramerization; pyrimidine nucleobase metabolic process
Cellular component: cytosol
Function: nucleoside kinase activity; thymidine kinase activity; deoxynucleoside kinase activity; transferase activity; catalytic activity; transferase activity, transferring phosphorus-containing groups; nucleotide binding; kinase activity; nucleobase, nucleoside, nucleotide kinase activity; adenyl nucleotide binding; binding; atp binding; purine nucleotide binding
Molecular function: thymidine kinase activity; ATP binding; zinc ion binding; metal ion binding

References:
PMID 6549046, PMID 3301530, PMID 9575153